Factor Xa beyond coagulation
Roles of factor Xa beyond coagulation. Wolfram Ruf. J Thromb Thrombolysis. 2021;52(2):391-396. PMC8550604, F3

FXa functions in TF-FVIIa initiated intravascular coagulation, hemostasis, and extravascular immune regulation. TF-FVIIa activated nascent product Xa initiates the intrinsic pathway by cleaving FVIII (green arrows), whereas FXa released from TF-FVIIa activates FV to directly form the prothrombinase in the common coagulation pathway (purple arrows). TFPI regulates FXa-dependent FV activation as well as controls TF-FVIIa in a FXa-dependent manner. FX activated on dendritic cells (DC) induces host defense-related interferon responses through PAR2 signaling in the context of toll-like receptor 4 activation and dependent on the endothelial protein C receptor (EPCR). FX can also by synthesized by macrophages and extravascular cell-autonomous FXa-PAR2 signaling regulates macrophage polarization involved in tumor immune evasion in tissue milieus

Text mining of the figure suggests these Homo sapiens genes: PROCR, F2RL1, NR1I2, SLC52A1, IFNK, IFNW1, IFNA1, IFNA2, IFNA4, IFNA5, IFNA6, IFNA7, IFNA8, IFNA10, IFNA13, IFNA14, IFNA16, IFNA17, IFNA21, IFNB1, COX8A, TFPI
